Pathway: LPS lipid A biosynthesis
Organism: Streptococcus pyogenes serotype M3 (strain ATCC BAA-595 / MGAS315)

Class: Bacterial outer membrane biogenesis

Member: Bifunctional protein GlmU, gene glmU (SpyM3_0312), UniProt P0DB62, EC 2.7.7.23, 2.3.1.157
  alpha-D-glucosamine 1-phosphate + acetyl-CoA = N-acetyl-alpha-D-glucosamine 1-phosphate + CoA + H(+) [RHEA:13725]
  N-acetyl-alpha-D-glucosamine 1-phosphate + UTP + H(+) = UDP-N-acetyl-alpha-D-glucosamine + diphosphate [RHEA:13509]
  Cofactors: Mg(2+)
  Location: Cytoplasm
  Function: Catalyzes the last two sequential reactions in the de novo biosynthetic pathway for UDP-N-acetylglucosamine (UDP-GlcNAc). The C-terminal domain catalyzes the transfer of acetyl group from acetyl coenzyme A to glucosamine-1-phosphate (GlcN-1-P) to produce N-acetylglucosamine-1-phosphate (GlcNAc-1-P), which is converted into UDP-GlcNAc by the transfer of uridine 5-monophosphate (from uridine 5-triphosphate), a reaction catalyzed by the N-terminal domain.
  Evidence for the pathway: by sequence model
